Type: synthetic organic

Targets:
1. ABL proto-oncogene 1, non-receptor tyrosine kinase [ABL1] (inhibitor, inhibition; pIC50 9.1; human; PMID 21481795)
2. YES proto-oncogene 1, Src family tyrosine kinase [YES1] (inhibitor, inhibition, non-selective; pIC50 8.6-8.8; human; PMID 23787099)

Ligand: rebastinib